Signalling pathways activated by peptidoglycan upon stimulation of NOD-like receptors
Uptake, recognition and responses to peptidoglycan in the mammalian host. Paulo A D Bastos, et al. FEMS Microbiol Rev. 2021 Jan;45(1):fuaa044. PMC7794044, F4

Signalling pathways activated by peptidoglycan upon stimulation of NOD-like receptors. The canonical pathway of muropeptide-mediated NOD1/NOD2 activation ultimately culminates with the activation of the transcription factor NF-κB and the expression of its target genes. The NOD1 or NOD2 CARD domains interact first through homotypic CARD-CARD interactions with the CARD-containing kinase RIPK2/RICK. The NBDs recruit additional players, including proteins that regulate the ubiquitination-mediated signal transduction cascade that leads NF-κB activation. These players may either positively (e.g. TRAF6, cIAP1 and 2) or negatively (e.g. Caspase 12, A20) modulate NOD receptor activation and subsequent signalling. In response to their muropeptide ligands, NOD1 and NOD2 activation can also signal through RIPK2/RICK-independent mechanisms. RIPK2/RICK-independent signalling occurs downstream of NOD2 activation upon binding to CARD9. Whilst this leads to the activation of MAPKs, other RIPK2/RICK-independent pathways exist which do not result in the activation of either MAPKs, NF-κB or IRF7. In this case, NOD1 and NOD2 interact with other NLRs. For instance, NOD2 has been shown to specifically and directly interact with and drive downstream signalling via NLRP1, NLRP3 and NLRP12. Interaction of NOD2 with NLRP3 activates ASC, which in turn activates caspase 1 and leads to the production of IL-1β. Similarly, NOD1 recruitment to the membrane is accompanied by ATG16L1 recruitment and activation, which in turn leads to activation of the autophagy process (which may be RIPK2/RICK-dependent or independent). Hexokinase is an enzyme that participates in glycolysis by catalyzing the conversion of glucose to glucose-6-phosphate. N-acetylglucosamine generated by peptidoglycan degradation (likely within endosomes/lysosomes) binds mitochondrial outer membrane-associated hexokinase (H), inducing its release and the liberation of its interacting partners (e.g. voltage-dependent anion channel VDAC, Akt). Following a multistep process that involves (among other events) the release of mitochondrial DNA, the NLRP3 inflammasome is activated, pro caspase-1 converted into caspase-1, and pro Il-1β converted into active IL-1β. This hexokinase-mediated NLRP3 inflammasome activation is independent of NOD1 and NOD2 receptors. A20: alpha-induced protein 3; ASC: apoptosis-associated speck-like protein containing a CARD; ATG16L1: autophagy related 16 like 1; cIAP: cellular inhibitor of apoptosis; eRK: extracellular signal-regulated kinase; IRF7: interferon regulatory transcription factor 7; JNK: c-Jun N-terminal kinase; MAPK: mitogen-activated protein kinase; NF-κB: nuclear factor-kappa B; NLRP: nucleotide-binding oligomerization domain, leucine rich repeat and pyrin domain containing; NOD: nucleotide oligomerization domain; RIPK2/RICK: receptor-interacting serine/threonine-protein kinase 2.

Automatic matches of the figure's words to Homo sapiens gene names (unchecked): ATG16L1, NOD2, RIPK2, TRAF6, CARD9, NLRP1, NLRP3, IRF7, NLRP12, IL1B
